A KEGG ortholog group

## Pathways
Two-component system (map02020)

## Functional classification
KEGG Orthology (KO) > Brite Hierarchies > Protein families: signaling and cellular processes > Two-component system
Two-component system > OmpR family > BaeS-BaeR (envelope stress response)

Name of this ortholog: two-component system, OmpR family, response regulator BaeR
KEGG ortholog K07664
Symbol: baeR, smeR

## Genes in model organisms
Escherichia coli K-12 MG1655: baeR

## Cross-references
COG: COG0745
GO: 0000156

## References
Yamamoto K et al. Functional characterization in vitro of all two-component signal transduction systems from Escherichia coli. J Biol Chem 280:1448-56 (2005) doi:10.1074/jbc.M410104200
